Reaction catalysed:
- Eliminative cleavage of (1->4)-alpha-D-galacturonan methyl ester to give oligosaccharides with 4-deoxy-6-O-methyl-alpha-D-galact-4-enuronosyl groups at their non-reducing ends
Cofactors recorded on its proteins: Ca(2+) (5)
Pathways recorded on its proteins:
- Glycan metabolism; pectin degradation; 2-dehydro-3-deoxy-D-gluconate from pectin (3)
- Glycan metabolism; pectin degradation (2)

Swiss-Prot proteins (46 in 19 organisms):
- Aspergillus clavatus (strain ATCC 1007 / CBS 513.65 / DSM 816 / NCTC 3887 / NRRL 1 / QM 1276 / 107): pelA (A1CFS2)
- Aspergillus fischeri (strain ATCC 1020 / DSM 3700 / CBS 544.65 / FGSC A1164 / JCM 1740 / NRRL 181 / WB 181) (Neosartorya fischeri): pelA (A1CYC2), pelF (A1DEH0)
- Aspergillus flavus (strain ATCC 200026 / FGSC A1120 / IAM 13836 / NRRL 3357 / JCM 12722 / SRRC 167): pelA (B8N6W5), pelD (B8NVB7), pelF (B8N316)
- Aspergillus fumigatus (strain ATCC MYA-4609 / CBS 101355 / FGSC A1100 / Af293) (Neosartorya fumigata): pelA (Q4WV10), pelB (Q4WIS6)
- Aspergillus fumigatus (strain CBS 144.89 / FGSC A1163 / CEA10) (Neosartorya fumigata): pelA (B0XT36), pelB (B0YCL3), pelE (B0Y0L8)
- Aspergillus nidulans (strain FGSC A4 / ATCC 38163 / CBS 112.46 / NRRL 194 / M139) (Emericella nidulans): pelA (Q5BAU9), pelB (Q5BA61), pelC (Q5BEB9), pelD (Q5AQJ1), pelF (Q5B3J8)
- Aspergillus niger: pelA (Q01172), pelB (Q00205), pelC (Q5MBK3), pelD (P22864), pelE (B3GQR3), pelF (Q8NJK6)
- Aspergillus niger (strain ATCC MYA-4892 / CBS 513.88 / FGSC A1513): pelA (A2R3I1), pelB (A2QFN7), pelC (A2QW65), pelD (A2RBL2), pelF (A2R6A1)
- Aspergillus oryzae (strain ATCC 42149 / RIB 40) (Yellow koji mold): pelA (Q2TXM4), pel1 (Q2TWM1), pelC (Q2UCT7), pel2 (Q2TXS4), pelF (Q2UJA7)
- Aspergillus terreus (strain NIH 2624 / FGSC A1156): pelA (Q0CYL8), pelF-1 (Q0CFF7), pelF-2 (Q0CZD4)
- Bacillus licheniformis (strain ATCC 14580 / DSM 13 / JCM 2505 / CCUG 7422 / NBRC 12200 / NCIMB 9375 / NCTC 10341 / NRRL NRS-1264 / Gibson 46): pelC (Q65EF5)
- Bacillus subtilis: pelB (P94449)
- Bacillus subtilis (strain 168): pelB (O34819), pelC (O34310)
- Colletotrichum gloeosporioides (Anthracnose fungus) (Glomerella cingulata): PNLA (Q00374)
- Didymella pinodes (Pea foot rot fungus) (Mycosphaerella pinodes): PELA (Q12639)
- Paenibacillus amylolyticus: pelA (D3JTC1), pelB (D3JTC2)
- Paenibacillus barcinonensis: pelA (Q9X6Z2)
- Pectobacterium carotovorum (Erwinia carotovora): pnl (P24112)
- Pseudomonas marginalis (Pseudomonas panacis): pnl (P27027)

This is EC 4.2.2.10, pectin lyase.
Other names: endo-pectin lyase; pectin methyltranseliminase; pectin trans-eliminase; pectolyase; PL; PMGL; PNL; polymethylgalacturonic transeliminase
Class: Lyases (EC 4.-.-.-) > Carbon-oxygen lyases (EC 4.2.-.-) > Acting on polysaccharides (EC 4.2.2.-)
Comments:
- Favors pectin, the methyl ester, over pectate, the anion (which is the preferred substrate of EC 4.2.2.2).
